HLA-H: pathway-derived functional interactions
Reactome functional interaction network. Organism: Homo sapiens.

HLA-H inhibits (-) and is acted on by [catalysis, inhibition, same complex, shared input] SAR1B, SEC23A, SEC24A, SEC24B, SEC24C, SEC24D.
HLA-H is acted on by [catalysis, same complex, shared input] SEC13, SEC31A.
HLA-H is functionally linked, without direction, to [same complex, same reaction, shared input] ATG14, BECN1, PIK3C3, PIK3R4.
HLA-H is functionally linked, without direction, to [same complex, shared input] B2M, CALR, CANX, CD247, CD3D, CD3E, CD3G, CD8A, CD8B, PDIA3, TAP1, TAP2, TAPBP, TRAC, TRAV19, TRAV29DV5, TRAV8-4, TRBC1, TRBV12-3, TRBV7-9.
HLA-H is functionally linked, without direction, to [same complex] LNPEP.
HLA-H is functionally linked, without direction, to [shared input] HLA-A, HLA-B, HLA-C, HLA-E, HLA-F, HLA-G, SNAP23, VAMP3, VAMP8.